A biochemical reaction

Equation
S-Adenosyl-L-methionine + [Cytochrome c] methionine <=> S-Adenosyl-L-homocysteine + [Cytochrome c] S-methylmethionine

Compounds
  S-Adenosyl-L-methionine (C00019, C15H22N6O5S)
  S-Adenosyl-L-homocysteine (C00021, C14H20N6O5S)
  [Cytochrome c] methionine (C05205, C6H10N2O2SR2)
  [Cytochrome c] S-methylmethionine (C05319, C7H13N2O2SR2)

Substrate-product pairs
  S-Adenosyl-L-methionine / S-Adenosyl-L-homocysteine (RC00003)
  [Cytochrome c] methionine / [Cytochrome c] S-methylmethionine (RC00347)

This reaction is S-adenosyl-L-methionine:[cytochrome c]-methionine S-methyltransferase.
KEGG reaction R04717

Enzymes
  [cytochrome-c]-methionine S-methyltransferase (EC 2.1.1.123)
